20-hydroxycholesterol
Caenorhabditis elegans, Comparative Toxicogenomics Database, MeSH C025813

20-hydroxycholesterol results in increased expression of mRNA:
- acly-2, C32D5.11, cyp-31A2, dpl-1, emb-8, F56C9.3, hlh-30, hsp-4, mes-4, nhr-263, nhr-66, pos-1, ptr-2, sip-1, srh-128, vit-2, vit-4, vit-5, Y5F2A.4, zfp-2, zipt-7.1, ZK829.9 (PMID 21676746)

20-hydroxycholesterol results in decreased expression of mRNA:
- B0035.13, cdr-2, F44E5.4, gst-4, K08B12.1, lbp-6, nep-13, nhr-198, nhr-68 (PMID 21676746)
